EC 4.1.1.100: prephenate decarboxylase (BRENDA)
Reaction: prephenate = 3-[(4R)-4-hydroxycyclohexa-1,5-dien-1-yl]-2-oxopropanoate + CO2
Class: Lyases > Carbon-carbon lyases > Carboxy-lyases
Synonyms: aerD, bacA, non-aromatizing prephenate decarboxylase, SalX
BRENDA pathways: bacilysin biosynthesis
MetaCyc pathways: bacilysin biosynthesis

Protein:
- Planktothrix agardhii, Salinispora tropica [Mahlstedt 2010a]
- bacA (P39638); Bacillus subtilis, Bacillus subtilis 168 [Mahlstedt 2010b, Parker 2012]

Natural substrates and products:
- prephenate -> 3-[(4S)-4-hydroxycyclohexa-1,5-dien-1-yl]-2-oxopropanoate + CO2; Bacillus subtilis, Bacillus subtilis 168 [Parker 2012]
- prephenate -> 3-[(4S)-4-hydroxycyclohexa-1,5-dien-1-yl]-2-oxopropanoate + CO2 (the enzyme from the bacterium Bacillus subtilis is involved in the biosynthesis of the nonproteinogenic amino acid tetrahydrotyrosine a component of the dipeptide antibiotic bacilysin); Bacillus subtilis, Bacillus subtilis 168 [Mahlstedt 2010b]
- prephenate -> 3-[(4S)-4-hydroxycyclohexa-1,5-dien-1-yl]-2-oxopropanoate + CO2 (the enzyme is involved in the biosynthesis of the nonribosomal glycopeptides aeruginoside 126A and B. These natural products contain the unusual amino acid residue 2-carboxy-6-hydroxy-octahydroindole; product: the product is non-enzymatically isomerized to the thermodynamically favored conjugated exocyclic diene 3-((1R,4R)-4-hydroxycyclohexa-2-enylidene)-2-oxopropanoate); Planktothrix agardhii [Mahlstedt 2010a]
- prephenate -> 3-[(4S)-4-hydroxycyclohexa-1,5-dien-1-yl]-2-oxopropanoate + CO2 (the enzyme is involved in the biosynthetic pathway to the proteasome inhibitor salinosporamide A. SalX is relevant to the production of the nonproteinogenic amino acid building block cyclohexenylalanine); Salinispora tropica [Mahlstedt 2010a]

Substrates and products:
- prephenate -> 3-[(4S)-4-hydroxycyclohexa-1,5-dien-1-yl]-2-oxopropanoate + CO2; Salinispora tropica, Planktothrix agardhii [Mahlstedt 2010a]
- prephenate -> 3-[(4S)-4-hydroxycyclohexa-1,5-dien-1-yl]-2-oxopropanoate + CO2 (BacA isomerizes only the pro-R double bond in prephenate); Bacillus subtilis, Bacillus subtilis 168 [Parker 2012]
- prephenate -> 3-[(4S)-4-hydroxycyclohexa-1,5-dien-1-yl]-2-oxopropanoate + CO2 (decarboxylation and protonation at C6', with a shift of the participating double bond from the C5'-6' position to the C4-9 position; product: the product can undergo a nonenzymatic isomerization to produce 3-(4-hydroxycyclohex-2-enylidene)-2-oxopropanoate); Bacillus subtilis, Bacillus subtilis 168 [Mahlstedt 2010b]

KM:
- 0.07 mM for prephenate (pH 8, 22°C); Bacillus subtilis [Mahlstedt 2010b]
- 0.17 mM for prephenate (pH and temperature not specified in the publication); Planktothrix agardhii [Mahlstedt 2010a]

kcat:
- 3.2 s-1 for prephenate (pH 8, 22°C); Bacillus subtilis [Mahlstedt 2010b]
- 4.1 s-1 for prephenate (pH and temperature not specified in the publication); Planktothrix agardhii [Mahlstedt 2010a]

kcat/KM:
- 12.2 mM-1 s-1 for prephenate (pH and temperature not specified in the publication); Salinispora tropica [Mahlstedt 2010a]
- 24 mM-1 s-1 for prephenate (pH and temperature not specified in the publication); Planktothrix agardhii [Mahlstedt 2010a]
- 45.2 mM-1 s-1 for prephenate (pH 8, 22°C); Bacillus subtilis [Mahlstedt 2010b]

Function:
- physiological function (the enzyme from the bacterium Bacillus subtilis is involved in the biosynthesis of the nonproteinogenic amino acid tetrahydrotyrosine a component of the dipeptide antibiotic bacilysin); Bacillus subtilis [Mahlstedt 2010b]
- physiological function (the enzyme is involved in the biosynthesis of the nonribosomal glycopeptides aeruginoside 126A and B. These natural products contain the unusual amino acid residue 2-carboxy-6-hydroxy-octahydroindole); Planktothrix agardhii [Mahlstedt 2010a]
- physiological function (the enzyme is involved in the biosynthetic pathway to the proteasome inhibitor salinosporamide A. SalX is relevant to the production of the nonproteinogenic amino acid building block cyclohexenylalanine); Salinispora tropica [Mahlstedt 2010a]

pH optimum:
- 8 (assay at); Bacillus subtilis [Mahlstedt 2010b]

Cloning:
- expression in Escherichia coli; Bacillus subtilis [Mahlstedt 2010b]
- expression in Escherichia coli with an N-terminal His6 tag; Planktothrix agardhii [Mahlstedt 2010a]

Names used:
- aerD; Planktothrix agardhii [Mahlstedt 2010a]
- bacA; Bacillus subtilis [Mahlstedt 2010b, Parker 2012]
- non-aromatizing prephenate decarboxylase; Bacillus subtilis [Mahlstedt 2010b]
- SalX; Salinispora tropica [Mahlstedt 2010a]

References:
[Mahlstedt 2010a] Mahlstedt, S.; Fielding, E.N.; Moore, B.S.; Walsh, C.T. Prephenate decarboxylases: a new prephenate-utilizing enzyme family that performs nonaromatizing decarboxylation en route to diverse secondary metabolites (2010), Biochemistry, 49, 9021-9023.
[Mahlstedt 2010b] Mahlstedt, S.A.; Walsh, C.T. Investigation of anticapsin biosynthesis reveals a four-enzyme pathway to tetrahydrotyrosine in Bacillus subtilis (2010), Biochemistry, 49, 912-923.
[Parker 2012] Parker, J.B., Walsh, C.T. Olefin isomerization regiochemistries during tandem action of BacA and BacB on prephenate in bacilysin biosynthesis (2012), Biochemistry, 51, 3241-3251.